MAL (mal, T-cell differentiation protein)
Signalling relations curated in SPIKE. Organism: Homo sapiens.

- Interacts with: TLR4 (IP) [PMID 11544529]; TICAM2 [PMID 12721283]